Organism: Streptococcus pyogenes serotype M3 (strain ATCC BAA-595 / MGAS315)

Sub-pathway: 5-phospho-alpha-D-ribose 1-diphosphate from D-ribose 5-phosphate (route I)
Step 1 of 1: Ribose-phosphate pyrophosphokinase 1, gene prs1 (SpyM3_0015), UniProt P0DB98, EC 2.7.6.1
  D-ribose 5-phosphate + ATP = 5-phospho-alpha-D-ribose 1-diphosphate + AMP + H(+) [RHEA:15609]
  Cofactors: Mg(2+)
  Location: Cytoplasm
  Evidence for the pathway: by sequence model
Step 1 of 1: Putative ribose-phosphate pyrophosphokinase 2, gene prs2 (SpyM3_0782), UniProt P0DC00, EC 2.7.6.1
  D-ribose 5-phosphate + ATP = 5-phospho-alpha-D-ribose 1-diphosphate + AMP + H(+) [RHEA:15609]
  Cofactors: Mg(2+)
  Location: Cytoplasm
  Evidence for the pathway: by sequence model

Pathway: 5-phospho-alpha-D-ribose 1-diphosphate biosynthesis (metabolic intermediate biosynthesis) in Streptococcus pyogenes serotype M3 (strain ATCC BAA-595 / MGAS315).
